Organism: Populus tremuloides (Quaking aspen)

Member: Caffeic acid 3-O-methyltransferase 1, gene OMT1, UniProt Q00763, EC 2.1.1.68
  (E)-caffeate + S-adenosyl-L-methionine = (E)-ferulate + S-adenosyl-L-homocysteine + H(+) [RHEA:20225]
Member: Caffeic acid 3-O-methyltransferase 2, gene OMT2, UniProt Q41086, EC 2.1.1.68
  (E)-caffeate + S-adenosyl-L-methionine = (E)-ferulate + S-adenosyl-L-homocysteine + H(+) [RHEA:20225]
  Function: Catalyzes the conversion of caffeic acid to ferulic acid and of 5-hydroxyferulic acid to sinapic acid. The resulting products may subsequently be converted to the corresponding alcohols that are incorporated into lignins.
Member: Caffeoyl-CoA O-methyltransferase, UniProt Q43095, EC 2.1.1.104
  (E)-caffeoyl-CoA + S-adenosyl-L-methionine = (E)-feruloyl-CoA + S-adenosyl-L-homocysteine + H(+) [RHEA:16925]
  Cofactors: a divalent metal cation
  Function: Methylates caffeoyl-CoA to feruloyl-CoA and 5-hydroxyferuloyl-CoA to sinapoyl-CoA. Plays a role in the synthesis of feruloylated polysaccharides. Involved in the reinforcement of the plant cell wall. Also involved in the responding to wounding or pathogen challenge by the increased formation of cell wall-bound ferulic acid polymers.

Pathway: phenylpropanoid biosynthesis (aromatic compound metabolism) in Populus tremuloides (Quaking aspen).
